DES: innate immunity interactions
Curated in InnateDB. Organism: Homo sapiens.

Ubiquitination reaction involving DES and UBB (ubiquitination reaction). ubiquitinase assay, T cell, T-lymphocyte cell line, PMID 24816145